ART4 (Homo sapiens): relations recorded in Comparative Toxicogenomics Database
Gene-to-gene relations here were derived automatically, often by joining two papers through a shared chemical. They need not mean that one gene acts on the other.

ART4 has its expression controlled by PPARA [PMID 19710929].
ART4 is affected by (-)-epigallocatechin 3-gallate [PMID 16084531]; 17beta-estradiol [PMID 20106945, 21632981]; 2,3,7,8-tetrachlorodibenzodioxine [PMID 20106945]; 4,4'-sulfonyldiphenol [PMID 30616060]; Arsenic [PMID 25304211]; CGP 52608 [PMID 28238834]; N-acetyl-L-cysteine [PMID 16084531]; aflatoxin B1 [PMID 20106945]; benzo[a]pyrene [PMID 26238291, 32234424]; bisphenol A [PMID 30903817]; cyclosporin A [PMID 20106945, 25562108, 27989131]; cytarabine [PMID 21198554]; dicrotophos [PMID 28302478]; disodium selenite [PMID 18175754]; hydralazine [PMID 17183730]; iron dichloride [PMID 35984750]; paracetamol [PMID 21420995, 29067470]; perfluorononanoic acid [PMID 32588087]; perfluorooctane-1-sulfonic acid [PMID 32588087]; perfluorooctanoic acid [PMID 32588087]; pirinixic acid [PMID 19710929]; propanal [PMID 26079696]; quercetin [PMID 21632981]; urethane [PMID 28818685]; valproic acid [PMID 17183730, 29154799].
ART4 is in a complex with RORA.